Drug: Lesinurad sodium (USAN)
KEGG drug D09922

Properties:
  Formula: C17H13BrN3O2S. Na
  Exact mass: 424.9810
  Mol weight: 426.26

Efficacy:
  Gout suppressant, Uricosuric, Urate transporter inhibitor, Organic anion transporter inhibitor

Targets:
  SLC22A12 (URAT1)
  SLC22A11 (OAT4)

Metabolism:
  Enzyme: CYP2C9

Class:
  Musculo-skeletal system agent
  DG02042  Uricosurics
  DG03334  Urate transporter inhibitor
  Metabolizing enzyme substrate
  DG01642  CYP2C9 substrate

Classification:
  Anatomical Therapeutic Chemical (ATC) classification > M MUSCULO-SKELETAL SYSTEM > M04 ANTIGOUT PREPARATIONS > M04A ANTIGOUT PREPARATIONS > M04AB Preparations increasing uric acid excretion > M04AB05 Lesinurad
  Drug groups > Musculo-skeletal system agent > DG02042  Uricosurics > DG01388  Lesinurad
  Drug groups > Musculo-skeletal system agent > DG03334  Urate transporter inhibitor > DG01388  Lesinurad
  Drug groups > Metabolizing enzyme substrate > DG01642  CYP2C9 substrate > DG01388  Lesinurad
  Target-based classification of drugs > Transporters > Solute carrier family > SLC22 > SLC22A11 (OAT4)
  Target-based classification of drugs > Transporters > Solute carrier family > SLC22 > SLC22A12 (URAT1)
  Drug metabolizing enzymes and transporters [br08309.html] > Drug metabolizing enzymes

Comment:
  ATC code: M04AB05
  Chemical structure group: DG01388

Cross-references:
  CAS: 1151516-14-1
  PubChem: 135626659
  LigandBox: D09922
